DAK2 (SGD:S000001841)
Organism: Saccharomyces cerevisiae S288C
Type: Gene Ontology causal activity model

Annotated activities:
- DAK2 has glycerone kinase activity [genetic interaction: PMID 12401799]
- DAK2 acts in glycerol catabolic process [genetic interaction: PMID 22979944]
Other statements:
- DAK2 has no recorded location [no data found: GO_REF:0000015]